# ZUO1 regulon

Organism: Saccharomyces cerevisiae S288C
Source: Gene Ontology annotations (SGD)

Activated targets (1):
- PDR1 (P12383), drug-responsive transcription factor PDR1: target of transcription coactivator activity, mutant phenotype, PMID 23036859

Regulator gene: S000003517, zuotin
